MNXR203571: reaction in the MetaNetX namespace

Reaction: AH2 + nitarsone (III) + O2 = 4-nitrocyclohexa-2,5-dien-1-one + A + arsenite
Not balanced or not checked.

The same reaction in each source database:
- Rhea 82439: nitarsone (III) + AH2 + O2 = 4-nitrocyclohexa-2,5-dien-1-one + arsenite + A + H(+)
